Text mining of the figure suggests these Homo sapiens genes: ACTG2, ACTG1, ACTA1, ACTC1, ACTA2, SRF, ACTB

Caption: Linking the actin-folding capacity to MRTF-A/SRF signaling. Summary of the interplay between the folding of actin by the CCT oligomer and the SRF pathway. The CCT oligomer is essential for the folding of newly synthesized actin (blue). If less CCT oligomer is assembled, then levels of monomeric CCTε will increase and prevent MRTF-A (shown here as M) from entering the nucleus.
Paper: A novel function of the monomeric CCTε subunit connects the serum response factor pathway to chaperone-mediated actin folding. Kerryn L. Elliott, et al. Mol Biol Cell. 2015 Aug 1;26(15):2801-2809. PMC4571339, F6
Pathway figure: Linking the actin-folding capacity to MRTF-A/SRF signaling
